# MYO15A
Organism: Homo sapiens
Identifier: Q9UKN7
Protein name: Unconventional myosin-XV

Regulation collected from pathway and interaction resources:
1. ESPN (Espin) activates MYO15A [SPIKE; PMID 16206170]
2. AR (Androgen receptor) regulates transcription of MYO15A [HTRIdb; PMID 20610535]
3. Binding partners, no direction known: EPS8 [HPRD, SPIKE; PMID 16169070]; USP13 [HPRD, SPIKE; PMID 16169070]

Intercellular roles and location: extracellular, intracellular, intracellular intercellular related, transmembrane